Reaction: reduced [NADPH--hemoprotein reductase] + trans-5-O-(4-coumaroyl)-D-quinate + O2 = oxidized [NADPH--hemoprotein reductase] + 5-O-[(E)-caffeoyl]-D-quinate + H2O
Not balanced or not checked.
Compounds:
- reduced [NADPH--hemoprotein reductase] (MNXM1090405; rheaG:11964)
- trans-5-O-(4-coumaroyl)-D-quinate (MNXM733481; chebi:57575), C16H17O8, charge -1, SMILES O=C(/C=C/C1=CC=C(O)C=C1)O[C@@H]1C[C@](O)(C(=O)[O-])C[C@@H](O)[C@H]1O
- O2 (MNXM735438; chebi:15379), O2, charge 0, SMILES O=O
- oxidized [NADPH--hemoprotein reductase] (MNXM1090406; rheaG:11965)
- 5-O-[(E)-caffeoyl]-D-quinate (MNXM727309; chebi:57754), C16H17O9, charge -1, SMILES O=C(/C=C/C1=CC(O)=C(O)C=C1)O[C@@H]1C[C@@](O)(C(=O)[O-])C[C@@H](O)[C@@H]1O
- H2O (WATER; mnx:WATER), H2O, charge 0, SMILES [H]O[H]

The same reaction in each source database:
- Rhea: trans-5-O-(4-coumaroyl)-D-quinate + reduced [NADPH--hemoprotein reductase] + O2 = 5-O-[(E)-caffeoyl]-D-quinate + oxidized [NADPH--hemoprotein reductase] + H2O + H(+)

Names: 5-O-(4-coumaroyl)-D-quinate 3'-monooxygenase
EC numbers: 1.14.14.96 (5-O-(4-coumaroyl)-D-quinate 3'-monooxygenase)
Source identifiers: Rhea 16265
MetaNetX MNXR165792
